# Lysine degradation

Organism: Saccharomyces cerevisiae S288C
Source: YMDB

## Reactions of these enzymes among the pathway's metabolites
1. Acetyl-CoA <=> Coenzyme A + acetoacetyl-CoA; enzyme: Acetyl-CoA acetyltransferase (ERG10)

## Proteins
Saccharopine dehydrogenase [NAD+, L-lysine-forming] (LYS1, YIR034C, P38998); Saccharopine dehydrogenase [NADP+, L-glutamate-forming] (LYS9, YNR050C, P38999); Potassium-activated aldehyde dehydrogenase, mitochondrial (ALD4, YOR374W, P46367); Magnesium-activated aldehyde dehydrogenase, cytosolic (ALD6, YPL061W, P54115); Dihydrolipoyllysine-residue succinyltransferase component of 2-oxoglutarate dehydrogenase complex, mitochondrial (KGD2, YDR148C, P19262); Acetyl-CoA acetyltransferase (ERG10, YPL028W, P41338); L-aminoadipate-semialdehyde dehydrogenase (LYS2, YBR115C, P07702); Aldehyde dehydrogenase 1, mitochondrial (ALD1, P22281); 2-oxoglutarate dehydrogenase, mitochondrial (KGD1, YIL125W, P20967); Cytochrome c lysine N-methyltransferase 1 (CTM1, YHR109W, P38818); Histone-lysine N-methyltransferase, H3 lysine-79 specific (DOT1, YDR440W, Q04089); Histone-lysine N-methyltransferase, H3 lysine-36 specific (SET2, YJL168C, P46995); Histone-lysine N-methyltransferase, H3 lysine-4 specific (SET1, YHR119W, P38827)

## Metabolites
Glycine; Saccharopine; Oxoadipic acid; Aminoadipic acid; Acetyl-CoA; L-Lysine; acetoacetyl-CoA; L-Allysine; L-2-aminoadipate; Piperidine